ZNF658 (Homo sapiens): relations recorded in Comparative Toxicogenomics Database
Gene-to-gene relations here were derived automatically, often by joining two papers through a shared chemical. They need not mean that one gene acts on the other.

ZNF658 has its expression controlled by NOG [PMID 27188386].
ZNF658 is affected by (+)-catechin [PMID 24763279]; 17beta-estradiol [PMID 22574217]; CGP 52608 [PMID 28238834]; Delta(9)-tetrahydrocannabinol [PMID 29691375]; Resveratrol [PMID 23557933]; aflatoxin B1 [PMID 27153756]; all-trans-retinoic acid [PMID 21934132]; avobenzone [PMID 31016361]; bisphenol A [PMID 27685785]; butanal [PMID 26079696]; cyclosporin A [PMID 27989131]; dorsomorphin [PMID 27188386]; formaldehyde [PMID 20655997]; iron dichloride [PMID 35984750]; trichostatin A [PMID 24935251, 27188386].
ZNF658 is in a complex with RORA.